ATM: innate immunity interactions
Curated in InnateDB. Organism: Homo sapiens.

- ATM interacts with RHEB (physical association). pull down, kidney cell line, PMID 15854902; affinity chromatography technology, PMID 15854902
- ATM interacts with TELO2 (physical association). pull down, PMID 18160036; anti tag coimmunoprecipitation, epithelial cell, cervical cancer cell line, PMID 18160036; affinity chromatography technology, PMID 20427287; affinity chromatography technology, PMID 20801936; affinity chromatography technology, PMID 18160036
- ATM physically interacts with STAT1 (physical interaction). coimmunoprecipitation, B cell, Burkitt lymphoma cell line, PMID 17992189
- BRCA1 interacts with ATM (phosphorylation reaction). in-gel kinase assay, PMID 10608806
- ELAVL1 interacts with ATM (physical association; ATM rna). anti bait coimmunoprecipitation, epithelial cell, cervical cancer cell line, PMID 19322201
- EP300 interacts with ATM (physical association; ATM dna). chromatin immunoprecipitation assays, T cell, T-lymphocyte cell line, PMID 15286281
- IKBKB physically interacts with ATM (physical interaction). coimmunoprecipitation, kidney cell line, PMID 16497931
- IKBKG physically interacts with ATM (physical interaction). coimmunoprecipitation, kidney cell line, PMID 16497931; protein kinase assay, PMID 16497931
- IKBKG physically interacts with ATM (physical interaction; IKBKG as enzyme target, IKBKG as phospho acceptor, ATM as enzyme). coimmunoprecipitation, kidney cell line, PMID 16497931; protein kinase assay, PMID 16497931
- NBN interacts with ATM (phosphorylation reaction; ATM as enzyme). in-gel kinase assay, PMID 10608806
- Phosphorylation of E4F1 by ATM (phosphorylation reaction; ATM as enzyme, E4F1 as enzyme target). in-gel kinase assay, PMID 10608806
- Phosphorylation of RBBP8 by ATM (phosphorylation reaction; ATM as enzyme, RBBP8 as enzyme target). in-gel kinase assay, PMID 10608806
- Phosphorylation of WRN by ATM (phosphorylation reaction; ATM as enzyme, WRN as enzyme target). in-gel kinase assay, PMID 10608806
- Phosphorylation of EIF4EBP1 by ATM (phosphorylation reaction; ATM as enzyme, EIF4EBP1 as enzyme target). in-gel kinase assay, PMID 10608806
- Phosphorylation of RAD17 by ATM (phosphorylation reaction; ATM as enzyme, RAD17 as enzyme target). in-gel kinase assay, PMID 10608806
- Phosphorylation of TP53 by ATM (phosphorylation reaction; ATM as enzyme, TP53 as enzyme target). experimental interaction detection, PMID 10864201; in-gel kinase assay, PMID 10608806
- Phosphorylation of AP3B1 by ATM (phosphorylation reaction; ATM as enzyme, AP3B1 as enzyme target). in-gel kinase assay, PMID 10608806
- Phosphorylation of CHEK2 by ATM (phosphorylation reaction; ATM as enzyme, CHEK2 as enzyme target). in-gel kinase assay, PMID 10713094
- Phosphorylation of AP1B1 by ATM (phosphorylation reaction; ATM as enzyme, AP1B1 as enzyme target). in-gel kinase assay, PMID 10608806
- Phosphorylation of ESPL1 by ATM (phosphorylation reaction; ATM as enzyme, ESPL1 as enzyme target). in-gel kinase assay, PMID 10608806
- Phosphorylation of RASSF1 by ATM (phosphorylation reaction; ATM as enzyme, RASSF1 as enzyme target). in-gel kinase assay, PMID 10608806
- Phosphorylation of LIG4 by ATM (phosphorylation reaction; ATM as enzyme, LIG4 as enzyme target). in-gel kinase assay, PMID 10608806
- Phosphorylation of MRE11A by ATM (phosphorylation reaction; ATM as enzyme, MRE11A as enzyme target). in-gel kinase assay, PMID 10608806
- Phosphorylation of ATM by ATM (phosphorylation reaction; ATM as enzyme, ATM as enzyme target). in-gel kinase assay, PMID 10608806
- Phosphorylation of CHEK1 by ATM (phosphorylation reaction; ATM as enzyme, CHEK1 as enzyme target). in-gel kinase assay, PMID 10608806
- Phosphorylation of RPA2 by ATM (phosphorylation reaction; ATM as enzyme, RPA2 as enzyme target). in-gel kinase assay, PMID 10713094